EC 1.12.2.1: cytochrome-c3 hydrogenase

Other names: cytochrome c3 reductase; cytochrome hydrogenase; H2:ferricytochrome c3 oxidoreductase
Class: Oxidoreductases (EC 1.-.-.-) > Acting on hydrogen as donors (EC 1.12.-.-) > With a cytochrome as acceptor (EC 1.12.2.-)
Reaction catalysed:
- 2 Fe(III)-[cytochrome c3] + H2 = 2 Fe(II)-[cytochrome c3] + 2 H(+)
Rhea reactions: 2 Fe(III)-[cytochrome c3] + H2 = 2 Fe(II)-[cytochrome c3] + 2 H(+) (RHEA:20625)
Comments:
- Some forms of the enzyme contain nickel ([NiFe]-hydrogenases) and, of these, some contain selenocysteine ([NiFeSe]-hydrogenases).
- Methylene blue and other acceptors can also be reduced.
Cofactors recorded on its proteins: [3Fe-4S] cluster (7), [4Fe-4S] cluster (7), Fe cation (3), Ni(2+) (3)

Swiss-Prot proteins (12 in 7 organisms):
- Acidithiobacillus ferrooxidans (Thiobacillus ferrooxidans): hoxG (P80509), hoxK (P80510)
- Desulfovibrio desulfuricans (strain ATCC 27774 / DSM 6949 / MB): hydA (P13061)
- Desulfovibrio multispirans: hydA (P13062)
- Megalodesulfovibrio gigas (Desulfovibrio gigas): hydB (P12944), hydA (P12943)
- Nitratidesulfovibrio vulgaris (strain ATCC 29579 / DSM 644 / CCUG 34227 / NCIMB 8303 / VKM B-1760 / Hildenborough) (Desulfovibrio vulgaris): hynB1 (Q06173), hynB2 (P61429)
- Nitratidesulfovibrio vulgaris (strain DSM 19637 / Miyazaki F) (Desulfovibrio vulgaris): hydB (P21852), hydA (P21853)
- Solidesulfovibrio fructosivorans (Desulfovibrio fructosivorans): hydB (P18188), hydA (P18187)
